Reaction: 2,2-Bis(4'-chlorophenyl)ethanol <-> H2O + Unsym-bis(4'-chlorophenyl)ethylene (SABIO-RK)
Pathways: DDT degradation
KEGG Reaction: R05478